Phosphoribosylformylglycinamidine synthase subunit PurL (gene PURL, UniProt Q0BRI4, HMDBP13441); also called FGAM synthase, Formylglycinamide ribonucleotide amidotransferase subunit II, Glutamine amidotransferase PurL, Phosphoribosylformylglycinamidine synthase subunit II, FGAR amidotransferase II, FGAR-AT II

Organism: Granulibacter bethesdensis CGDNIH1
EC: 6.3.5.3
Specific function: Part of the phosphoribosylformylglycinamidine synthase complex involved in the purines biosynthetic pathway. Catalyzes the ATP-dependent conversion of formylglycinamide ribonucleotide (FGAR) and glutamine to yield formylglycinamidine ribonucleotide (FGAM) and glutamate. The FGAM synthase complex is composed of three subunits. PurQ produces an ammonia molecule by converting glutamine to glutamate. PurL transfers the ammonia molecule to FGAR to form FGAM in an ATP-dependent manner. PurS interacts with PurQ and PurL and is thought to assist in the transfer of the ammonia molecule from PurQ to PurL.
Domains: AIRS (PF00586), AIRS_C (PF02769), FGAR-AT_linker (PF18072)

Pathways
Biosynthesis of secondary metabolites (map01110); IMP biosynthesis via de novo pathway; Purine metabolism (map00230)

Associated metabolites
Acetamidine

Gene Ontology
Biological process: 'de novo' IMP biosynthetic process
Cellular component: cytoplasm
Molecular function: magnesium ion binding; ATP binding; phosphoribosylformylglycinamidine synthase activity

References
PMID 17827295